Bacterial cellulose biosynthesis in Shigella sonnei (strain Ss046)

Class: Glycan metabolism

Member: Probable diguanylate cyclase DgcQ, gene dgcQ (SSON_2013), UniProt Q3Z0N3, EC 2.7.7.65
  2 GTP = 3',3'-c-di-GMP + 2 diphosphate [RHEA:24898]
  Cofactors: Mg(2+)
  Location: Cell inner membrane; Multi-pass membrane protein
  Evidence for the pathway: by similarity
